Siz1 binds dsDNA via SAP domain
GO-CAM causal activity model. Organism: Saccharomyces cerevisiae S288C.

Activities:
1. double-stranded DNA binding, enabled by SIZ1 [direct assay: PMID 18701921]

Gene products: SIZ1